tirilazad
Rattus norvegicus, Comparative Toxicogenomics Database, MeSH C053355

Effects on cell and tissue processes:
- tirilazad inhibits the reaction [Hydrogen Peroxide results in increased membrane lipid catabolic process], in Kidney, Cells, Cultured (PMID 8891671)
- tirilazad results in decreased membrane lipid catabolic process, in Kidney (PMID 8891671)
